Largest key pathway obtained for the colorectal cancer case study
KeyPathwayMiner 4.0: condition-specific pathway analysis by combining multiple omics studies and networks with Cytoscape. Nicolas Alcaraz, et al. BMC Syst Biol. 2014;8:99-99. PMC4236746, Figure 3

Largest key pathway obtained for the colorectal cancer case study. It consists of 35 proteins. The colorectal cancer associated genes are highlighted with red border. PI3K signaling associated genes are highlighted with blue border.

Candidate Homo sapiens genes, from OCR of the figure and alias matching: IGSF21, PTPN12, GFI1B, ATN1, NELL2, JUN, PTK2, TAF15, EWSR1, MAFB, PIK3R1, CLCA1, RGS12, NPY2R, CBL, NGF, CD40, NEFL, EEF1G, SORCS3, NEFH, MAPK1, CXCL13
